Specific regulation of PRMT1 expression by PIAS1 and RKIP in BEAS-2B epithelia cells and HFL-1 fibroblasts in lung inflammation
Specific regulation of PRMT1 expression by PIAS1 and RKIP in BEAS-2B epithelia cells and HFL-1 fibroblasts in lung inflammation. Li Liu, et al. Sci Rep. 2016;6:21810. PMC4766407, F7

In epithelial cells, IL-4 activated STAT6 signaling and then PRMT1 expression was up-regulated, while IL-1β increased RKIP and IκB expression and restrained the NF-κB signaling (A). In fibroblasts, up-regulated PIAS1 inhibit STAT6 signal pathway which is integral for IL-4 induced PRMT1 up-regulation, and IL-1β up-regulated PRMT1 expression via NF-κB signaling pathway (B). The mechanism explains why in acute asthma, the PRMT1 expression up-regulated in epithelium, while in chronic asthma, PRMT1 is up-regulated in fibroblasts.

Text mining of the figure suggests these Homo sapiens genes: IL1B, IL1R1, IL1RAP, JAK1, TRAF6, PRMT1, MYD88
